STK26
Type: protein
Organism: Homo sapiens
Identifier: Q9P289
Protein name: Serine/threonine-protein kinase 26

Targets:
1. STK26 up-regulates the activity of ASAP3 by phosphorylation at Thr545. PMID 28808054
2. STK26 up-regulates the activity of ATG4B by phosphorylation at Ser383. PMID 29232556
3. STK26 stabilizes CTNNB1 by phosphorylation at Thr40. PMID 34240584
4. STK26 up-regulates EZR by phosphorylation at Thr567. PMID 19386264
5. STK26 down-regulates the activity of YAP1 by phosphorylation at Thr83. PMID 32271880